D-gluconate degradation

Organisms with evidence: Homo sapiens, Escherichia coli str. K-12 substr. MG1655
Source: MetaCyc

Reaction steps:
1. ATP + D-gluconate => H+ + D-gluconate 6-phosphate + ADP (EC 2.7.1.12; GLUCONOKIN-RXN)
   enzyme: gluconokinase [Homo sapiens], encoded by IDNK (Q5T6J7); cofactors: Mg2+
   enzyme: D-gluconate kinase [Escherichia coli], encoded by gntK (b3437), idnK (b4268); located in cytosol
   enzyme: gluconate kinase, gene not recorded

Genes (3): IDNK, gntK, idnK

Identifier: GLUCONSUPER-PWY
Synonyms: gluconate utilization
Pathway class: Carboxylic Acid Degradation
Linked pathways: D-gluconate 6-phosphate -> Entner-Doudoroff shunt
Expected taxonomic range: Opisthokonta; Bacteria
